Organism: Homo sapiens

Steps in order:

(1) Activated FGFR3 binds PLCG1
Activated FGFR3 + PIP3 + PLCG1 -> activated FGFR3:PLCG1
Location: plasma membrane
Recruitment of PLC-gamma by FGF receptors has been best studied in FGFR1c signaling, where it has been shown that autophosphorylation of Tyr766 in the C-terminal tail of FGFR1c creates a specific binding site for the SH2 domain of PLC-gamma. A mutant FGFR1c in which Y766 is replaced by phenylalanine is unable to activate PI hydrolysis and Ca2+ release in response to FGF stimulation. Membrane recruitment of PLC-gamma is also aided by binding of the Pleckstrin homology (PH) domain of this enzyme to PtIns(3,4,5) P3 molecules that are generated in response to PI-3 kinase stimulation. By sequence comparison, Y766 is conserved in all FGFR isoforms, and PLC-gamma signaling is observed, to a greater or lesser extent, downstream of all FGFR receptors upon stimulation with FGFs.
Where:
  Activated FGFR3 = any of Activated FGFR3b homodimer, Activated FGFR3c homodimer
  Activated FGFR3b homodimer = complex of 2 FGFR3b-binding FGFs, HS, 2 p-6Y-FGFR3b
  FGFR3b-binding FGFs = any of FGF1, FGF8-1, FGF9, FGF17-1, FGF18, FGF20
  HS = heparan sulfate
  p-6Y-FGFR3b: with O4'-phospho-L-tyrosine at 579, O4'-phospho-L-tyrosine at 649, O4'-phospho-L-tyrosine at 650, O4'-phospho-L-tyrosine at 726, O4'-phospho-L-tyrosine at 762, O4'-phospho-L-tyrosine at 772
  Activated FGFR3c homodimer = complex of 2 FGFR3c-binding FGFs, HS, 2 p-6Y-FGFR3c
  FGFR3c-binding FGFs = any of FGF1, FGF2(143-288), FGF4, FGF5-1, FGF8-1, FGF9, FGF16, FGF17-1, FGF18, FGF20, GalNAc-T178-FGF23(25-251)
  GalNAc-T178-FGF23(25-251): with O-(N-acetylamino)galactosyl-L-threonine at 178
  p-6Y-FGFR3c: with O4'-phospho-L-tyrosine at 577, O4'-phospho-L-tyrosine at 647, O4'-phospho-L-tyrosine at 648, O4'-phospho-L-tyrosine at 724, O4'-phospho-L-tyrosine at 760, O4'-phospho-L-tyrosine at 770
  PIP3 = 1-phosphatidyl-1D-myo-inositol 3,4,5-trisphosphate(7-)
  activated FGFR3:PLCG1 = complex of PIP3, Activated FGFR3, PLCG1
Evidence (PubMed): 1656221, 16844695, 10652257, 9430633
Follows, from another pathway: Autocatalytic phosphorylation of FGFR3b; Autocatalytic phosphorylation of FGFR3c
Leads to: step 2

(2) Activated FGFR3 phosphorylates PLCG1
activated FGFR3:PLCG1 [plasma membrane] + 4 ATP [cytosol] -> 4 ADP [cytosol] + activated FGFR3:p-4Y-PLCG1 [plasma membrane]
Enzyme or catalyst: activated FGFR3:PLCG1 [plasma membrane], protein tyrosine kinase activity (EC 2.7.10.2)
PLC gamma is phosphorylated by activated FGFR, resulting in PLC gamma activation, stimulation of phosphatidyl inositol hydrolysis and generation of two second messengers, diacylglycerol and inositol (1,4,5) P3. Tyrosine phosphorylation of PLCgamma by FGFR4 is weaker than that seen by other isoforms of FGFR.
Where:
  activated FGFR3:p-4Y-PLCG1 = complex of Activated FGFR3, p-PLCG1
  p-PLCG1: with O4'-phospho-L-tyrosine at 472, O4'-phospho-L-tyrosine at 771, O4'-phospho-L-tyrosine at 783, O4'-phospho-L-tyrosine at 1253
Evidence (PubMed): 10579907
Leads to: step 3

(3) p-4Y-PLCG1 dissociates from activated FGFR3
activated FGFR3:p-4Y-PLCG1 -> Activated FGFR3 + p-PLCG1
Location: plasma membrane
Dissociation from the activated receptor quickly follows phosphorylation of PLC-gamma. Phosphorylated PLC-gamma catalyzes the hydrolysis of phosphatidylinositol(4, 5)bisphosphate to generate two second messengers, diacylglycerol and inositol (1,4,5) triphosphate.
Evidence (PubMed): 10579907
Leads on, in another pathway, to: Active PLCG1 hydrolyses PIP2

Participating genes (13): FGF1, FGF16, FGF17, FGF18, FGF2, FGF20, FGF23, FGF4, FGF5, FGF8, FGF9, FGFR3, PLCG1

These steps make up the pathway: Phospholipase C-mediated cascade; FGFR3
Reactome R-HSA-5654227

Parent pathway: Downstream signaling of activated FGFR3

Phospholipase C-gamma (PLC-gamma) is a substrate of the fibroblast growth factor receptor (FGFR) and other receptors with tyrosine kinase activity. It is known that the src homology region 2 (SH2 domain) of PLC-gamma and of other signaling molecules (such as GTPase-activating protein and phosphatidylinositol 3-kinase-associated p85) direct their binding toward autophosphorylated tyrosine residues of the FGFR. Recruitment of PLC-gamma results in its phosphorylation and activation by the receptor. Activated PLC-gamma hydrolyzes phosphatidyl inositol[4,5] P2 to form the second messengers diacylglycerol (DAG) and Ins [1,4,5]P3, which stimulate calcium release and activation of calcium/calmodulin dependent kinases.
Evidence (PubMed): 15863030, 10579907, 1656221